Causal activity model. Organism: Homo sapiens.

1. ISG15 ligase activity, enabled by HERC5 [direct assay: PMID 38421872]
   input: CGAS [PMID 38421872]
   occurs in: cytosol [PMID 38421872]
   part of: positive regulation of cGAS/STING signaling pathway (part of antiviral innate immune response) [PMID 38421872]
   directly positively regulates (+) step 5 (CGAS molecular condensate scaffold activity) [direct assay: PMID 38421872]
2. ISG15 ligase activity, enabled by HERC5 [direct assay: PMID 38652662]
   input: STING1 [PMID 38652662]
   occurs in: cytosol [PMID 38421872]
   part of: positive regulation of cGAS/STING signaling pathway (part of antiviral innate immune response) [PMID 38652662]
   directly positively regulates (+) step 3 (STING1 signaling adaptor activity) [direct assay: PMID 38652662]
3. signaling adaptor activity, enabled by STING1 [direct assay: PMID 25636800]
   input: IRF3 [PMID 25636800]; TBK1 [PMID 25636800]
   occurs in: endoplasmic reticulum-Golgi intermediate compartment membrane [PMID 32690950]
   part of: cGAS/STING signaling pathway (part of antiviral innate immune response) [PMID 25636800]
   small-molecule activator (+): 2'-3'-cGAMP(2-)
4. double-stranded DNA binding, enabled by CGAS [direct assay: PMID 32911482, PMID 32912999]
   occurs in: cytosol [PMID 31544964]
   part of: cGAS/STING signaling pathway (part of antiviral innate immune response) [PMID 32911482, PMID 32912999]
   directly positively regulates (+) step 5 (CGAS molecular condensate scaffold activity) [direct assay: PMID 32911482, PMID 32912999]
5. molecular condensate scaffold activity, enabled by CGAS [direct assay: PMID 32911482, PMID 32912999]
   occurs in: cytosol [PMID 31544964]
   part of: cGAS/STING signaling pathway (part of antiviral innate immune response) [PMID 32911482, PMID 32912999]
   directly positively regulates (+) step 6 (CGAS 2',3'-cyclic GMP-AMP synthase activity) [direct assay: PMID 30842659, PMID 30842662]
6. 2',3'-cyclic GMP-AMP synthase activity, enabled by CGAS [direct assay: PMID 32911482, PMID 32912999]
   occurs in: cytosol [PMID 31544964]
   output: 2'-3'-cGAMP(2-) [PMID 32911482]
   part of: cGAS/STING signaling pathway (part of antiviral innate immune response) [PMID 32911482, PMID 32912999]

Gene products: CGAS, HERC5, IRF3, STING1, TBK1

Model: Activation of cGAS-STING signaling following ISGylation of CGAS and STING1 by HERC5 (Human).